Doxorubicin Metabolism Pathway (SMP0000650, PW000626)

Organism: Homo sapiens
Category: Metabolite Pathway / Drug Metabolism

Description:
Doxorubicin is an anthracycline antibiotic used as a cancer chemotherapy drug. The major metabolic route of doxorubicin metabolism is two-electron reduction to doxorubicinol. A second route is one-electron reduction resulting in a doxorubicin-semiquinone, which can be undertaken by NADH dehydrogenases in the sarcoplasmic reticulum or mitochondrion, or nitric oxide synthases, NADPH dehydrogenase, or xanthine oxidase. Reactive oxygen species are formed when the semiquinone is re-oxidized back to doxorubicin. The reactive oxygen species are thought by some to be responsible for the drug's effects and cardiotoxicity, and can be deactivated by glutathione peroxidase, catalase, and superoxide dismutase. A third and minor metabolic route involves deglycosidation and results in the formation of doxirubicinol hydroxyaglycone. Approximately 50% of doxorubicin is eliminated unchanged from the body.

Reactions and transport:
1. Transport: Doxorubicin [Extracellular Space] => Doxorubicin [Cytoplasm]; transporter: Solute carrier family 22 member 16 (SLC22A16)
2. Transport: Doxorubicin [Cytoplasm] => Doxorubicin [Extracellular Space]; transporter: RalA-binding protein 1 (RALBP1), ATP-binding cassette sub-family G member 2 (ABCG2), Canalicular multispecific organic anion transporter 1 (ABCC2), Multidrug resistance-associated protein 1 (ABCC1), Multidrug resistance protein 1 (ABCB1)
3. Doxorubicin [Liver, Cytoplasm] + Water [Liver, Cytoplasm] + Adenosine triphosphate [Liver, Cytoplasm] => Doxorubicin [Extracellular Space] + Phosphate [Liver, Cytoplasm] + Adenosine diphosphate [Liver, Cytoplasm]; catalysed by ATP-binding cassette sub-family G member 2 (ABCG2) in Cell Membrane
4. Doxorubicin [Liver, Cytoplasm] + Water [Liver, Cytoplasm] + Adenosine triphosphate [Liver, Cytoplasm] => Doxorubicin [Liver, Cytoplasm] + Phosphate [Liver, Cytoplasm] + Adenosine diphosphate [Liver, Cytoplasm]; catalysed by Canalicular multispecific organic anion transporter 1 (ABCC2) in Cell Membrane
5. Doxorubicin [Liver, Cytoplasm] + Water [Liver, Cytoplasm] + Adenosine triphosphate [Liver, Cytoplasm] => Doxorubicin [Extracellular Space] + Phosphate [Liver, Cytoplasm] + Adenosine diphosphate [Liver, Cytoplasm]; catalysed by Multidrug resistance-associated protein 1 (ABCC1) in Cell Membrane
6. Doxorubicin [Liver, Cytoplasm] + Water [Liver, Cytoplasm] + Adenosine triphosphate [Liver, Cytoplasm] => Doxorubicin [Extracellular Space] + Phosphate [Liver, Cytoplasm] + Adenosine diphosphate [Liver, Cytoplasm]; catalysed by Multidrug resistance protein 1 (ABCB1) in Cell Membrane; EC 3.6.3.44
7. Transport: Doxorubicin [Cytoplasm] => Doxorubicin [Mitochondrion]
8. Doxorubicin [Mitochondrial Inner Membrane] + NADH [Endoplasmic Reticulum Membrane] => Doxorubicin-semiquinone [Mitochondrial Inner Membrane] + NAD [Mitochondrial Inner Membrane]; catalysed by NADH dehydrogenase [ubiquinone] iron-sulfur protein 2, mitochondrial (NDUFS2) in Endoplasmic Reticulum Membrane, NADH dehydrogenase [ubiquinone] iron-sulfur protein 7, mitochondrial (NDUFS7) in Endoplasmic Reticulum Membrane, NADH dehydrogenase [ubiquinone] iron-sulfur protein 3, mitochondrial (NDUFS3) in Endoplasmic Reticulum Membrane, Nitric-oxide synthase, endothelial (NOS3) in Cytoplasm, NAD(P)H dehydrogenase [quinone] 1 (NQO1) in Cytoplasm, Xanthine dehydrogenase/oxidase (XDH) in Cytoplasm; EC 1.14.13.39
9. Transport: Doxorubicin-semiquinone [Mitochondrion] => Doxorubicin-semiquinone [Cytoplasm]
10. Doxorubicin-semiquinone => Doxorubicin; in Cytoplasm
11. Doxorubicin => Doxorubicinol deoxaglycone; catalysed by NAD(P)H dehydrogenase [quinone] 1 (NQO1), Xanthine dehydrogenase/oxidase (XDH), NADPH--cytochrome P450 reductase (POR); in Cytoplasm
12. Doxorubicin + NADPH => Doxorubicinol + NADP; catalysed by Carbonyl reductase [NADPH] 3 (CBR3), Carbonyl reductase [NADPH] 1 (CBR1), Alcohol dehydrogenase [NADP(+)] (AKR1A1), Aldo-keto reductase family 1 member C3 (AKR1C3); in Cytoplasm
13. Doxorubicin => Doxorubicine hydroxyaglycone; in Cytoplasm
14. Doxorubicine hydroxyaglycone => Doxorubicinol hydroxyaglycone; in Cytoplasm

Proteins:
NADPH--cytochrome P450 reductase (POR, P16435); Xanthine dehydrogenase/oxidase (XDH, P47989); NADH dehydrogenase [ubiquinone] iron-sulfur protein 7, mitochondrial (NDUFS7, O75251); NADH dehydrogenase [ubiquinone] iron-sulfur protein 2, mitochondrial (NDUFS2, O75306); Aldo-keto reductase family 1 member C3 (AKR1C3, P42330); Alcohol dehydrogenase [NADP(+)] (AKR1A1, P14550); Solute carrier family 22 member 16 (SLC22A16, Q86VW1); NADH dehydrogenase [ubiquinone] iron-sulfur protein 3, mitochondrial (NDUFS3, O75489); Carbonyl reductase [NADPH] 3 (CBR3, O75828); Carbonyl reductase [NADPH] 1 (CBR1, P16152); ATP-binding cassette sub-family G member 2 (ABCG2, Q9UNQ0); Multidrug resistance-associated protein 1 (ABCC1, P33527); Nitric oxide synthase, endothelial (NOS3, P29474); RalA-binding protein 1 (RALBP1, Q15311); Canalicular multispecific organic anion transporter 1 (ABCC2, Q92887); NAD(P)H dehydrogenase [quinone] 1 (NQO1, P15559); Multidrug resistance protein 1 (ABCB1, P08183)

Metabolites:
Adenosine diphosphate; Adenosine triphosphate; Doxorubicin; Doxorubicin-semiquinone; Doxorubicine hydroxyaglycone; Doxorubicinol; Doxorubicinol deoxaglycone; Doxorubicinol hydroxyaglycone; NAD; NADH; NADP; NADPH; Phosphate; Water

References:
PMID 19442138, PMID 2555273, PMID 2850270, PMID 9618942, PMID 9333325, PMID 15054088, PMID 12688675, PMID 1911046, PMID 9576481, PMID 12751786, PMID 10813659, PMID 15963465, PMID 12372408, PMID 12384147, PMID 1657151, PMID 2843525, PMID 14702039, PMID 1550342